Target: LAMTOR5
Organism: Homo sapiens
Identifier: O43504
Protein name: Ragulator complex protein LAMTOR5

Regulation collected from pathway and interaction resources:
SLC38A9 (Neutral amino acid transporter 9) activates LAMTOR5 [HINT, IntAct, KEGG; PMID 25561175, 25567906, 33961781]
ATM (Serine-protein kinase ATM) activates LAMTOR5 [PhosphoSite, SIGNOR, SPIKE, iPTMnet; PMID 23667255, 17525332]
STAT4 (Signal transducer and activator of transcription 4) activates LAMTOR5 [SIGNOR; PMID 22740693]
Signalling regulators without a cited paper, each inhibits LAMTOR5: MX1 [Wang]
Signalling regulators without a cited paper, each acts on LAMTOR5: TRIM24 [PhosphoPoint]
ERCC2 (General transcription and DNA repair factor IIH helicase subunit XPD) represses transcription of LAMTOR5 [TRRUST; PMID 22387547]
hsa-miR-501-5p targets the mRNA of LAMTOR5 [miRTarBase; PMID 23266610]
hsa-miR-548p targets the mRNA of LAMTOR5 [miRTarBase; PMID 26583881]
Phosphorylation at Ser26 by ATM [PhosphoSite]
Binding partners, no direction known: CEP126 [HPRD, SPIKE; PMID 16169070, 17145710]; CEP70 [HuRI, IntAct; PMID 25416956, 32296183]; EEF1A1 [HPRD, Lit-BM-17, SPIKE; PMID 16169070, 23414517]; GAPDH [HPRD, SPIKE; PMID 16169070, 16713569]; GIT1 [HPRD, Lit-BM-17, SPIKE; PMID 16169070, 23414517]; GPRASP1 [HPRD, SPIKE; PMID 16169070]; LAMTOR1 [HINT, IntAct; PMID 22980980, 25561175, 28935770, 29107538, 29123114, 29158492, 29285400, 31601708, 31672913, 31704029, 32868926, 33961781, 35338845, 36103527, 36697823]; LAMTOR4 [HINT, HuRI, IntAct, Lit-BM-17; PMID 25561175, 28935770, 29107538, 29123114, 29158492, 29285400, 31314152, 31601708, 31672913, 31704029, 32868926, 33961781, 35338845, 36103527, 36697823, 22980980, 23414517, 25416956, 32296183]; LRIF1 [HPRD, SPIKE; PMID 16169070]; MAF1 [HPRD, SPIKE; PMID 16169070]; RABIF [HPRD, SPIKE; PMID 16169070]; RPTOR [HINT, Lit-BM-17; PMID 25561175, 33961781, 22980980]; TCAP [HuRI, IntAct; PMID 23414517, 32296183]; UTP14A [HPRD, SPIKE; PMID 16169070]; ZBTB16 [HPRD, HuRI, IntAct, Lit-BM-17, SPIKE; PMID 16169070, 23414517, 25416956, 32296183]

Intercellular roles and location: intracellular
NetPath pathways: Androgen receptor (AR)